Regulog: LldR - Mycobacteriaceae
Species: Mycobacteriaceae
Database: RegPrecise 3
Biological process: Lactate utilization
Effector: L-lactate
Regulator family: GntR/Others
Regulator type: Transcription factor
Genomes: Mycobacterium sp. JLS (4 genes); Mycobacterium smegmatis str. MC2 155 (4 genes)
Most common sites: TGTGGTCTGACCACA, TGTGGTCAGACCACA, TGTGGTCGGACCACA, TGTGGTCCGACCACA

Regulated gene orthologs, most conserved first:
- lldR (Lactate-responsive regulator LldR in Actinobacteria, GntR family): 2 of 2 genomes (Mjls_4765, MSMEG_0596)
- lldE (L-lactate dehydrogenase, Fe-S oxidoreductase subunit LldE): 2 of 2 genomes (Mjls_4766, MSMEG_0595)
- lldF (L-lactate dehydrogenase, Iron-sulfur cluster-binding subunit LldF): 2 of 2 genomes (Mjls_4767, MSMEG_0594)
- lldG (L-lactate dehydrogenase, subunit LldG): 2 of 2 genomes (Mjls_4768, MSMEG_0593)
